Testosterone phenylpropionate
KEGG compound C14667
Also called: 17beta-Hydroxyandrost-4-en-3-one 3-phenylpropionate

[Properties]
- Formula: C28H36O3
- Exact mass: 420.2664
- Mol weight: 420.58

[Comment]
- Same as: D08574

[Cross-references]
- CAS: 1255-49-8
- PubChem: 17395666
- ChEBI: 35002
- NIKKAJI: J61.332K
